A KEGG module

## Reaction steps
1) L-Proline => L-Prolyl-[pcp]. L-Proline + Peptidyl-carrier protein + ATP <=> L-Prolyl-[pcp] + AMP + Diphosphate (R06746, EC 6.2.1.53); catalysed by L-proline---[L-prolyl-carrier protein] ligase (pigI, redM, K21780), peptidyl carrier protein (pigG, redO, K21781).
2) L-Prolyl-[pcp] => Pyrrole-2-carbonyl-[pcp]. L-Prolyl-[pcp] + 2 Electron-transferring flavoprotein <=> Pyrrole-2-carbonyl-[pcp] + 2 Reduced electron-transferring flavoprotein (R06747, EC 1.3.8.14); catalysed by L-prolyl-PCP dehydrogenase (pigA, redW, K21782).
3) Pyrrole-2-carbonyl-[pcp] => Pyrrolyl-2-carboxyl-S-[acyl-carrier protein]. Pyrrole-2-carbonyl-[pcp] + Acyl-carrier protein <=> Pyrrolyl-2-carboxyl-S-[acyl-carrier protein] + Peptidyl-carrier protein (R11665, EC 2.3.1.-); catalysed by beta-ketoacyl ACP synthase (pigJ, redX, K21783).
4) Pyrrolyl-2-carboxyl-S-[acyl-carrier protein] => 4-Hydroxy-2,2'-bipyrrole-5-methanol. Pyrrolyl-2-carboxyl-S-[acyl-carrier protein] + Malonyl-CoA + L-Serine <=> 4-Hydroxy-2,2'-bipyrrole-5-methanol + CoA + Acyl-carrier protein + 2 CO2 + H2O (R11667); catalysed by 4-hydroxy-2,2'-bipyrrole-5-methanol synthase (pigH, redN, K21784).
5) 4-Hydroxy-2,2'-bipyrrole-5-methanol => 4-Hydroxy-2,2'-bipyrrole-5-carbaldehyde. 4-Hydroxy-2,2'-bipyrrole-5-methanol + NADP+ <=> 4-Hydroxy-2,2'-bipyrrole-5-carbaldehyde + NADPH + H+ (R11668); catalysed by 4-hydroxy-2,2'-bipyrrole-5-methanol dehydrogenase (pigM, redV, K21785). Alternatively: 4-Hydroxy-2,2'-bipyrrole-5-methanol + NAD+ <=> 4-Hydroxy-2,2'-bipyrrole-5-carbaldehyde + NADH + H+ (R11669); catalysed by 4-hydroxy-2,2'-bipyrrole-5-methanol dehydrogenase (pigM, redV, K21785).
6) 4-Hydroxy-2,2'-bipyrrole-5-carbaldehyde => 4-Methoxy-2,2'-bipyrrole-5-carbaldehyde. 4-Hydroxy-2,2'-bipyrrole-5-carbaldehyde + S-Adenosyl-L-methionine <=> 4-Methoxy-2,2'-bipyrrole-5-carbaldehyde + S-Adenosyl-L-homocysteine (R11670, EC 2.1.1.-); catalysed by 4-hydroxy-2,2'-bipyrrole-5-carbaldehyde O-methyltransferase (redI, K27675).
7) New starting compound: Dodecanoyl-[acyl-carrier protein] => Dodecanoic acid. Dodecanoyl-[acyl-carrier protein] + H2O <=> Acyl-carrier protein + Dodecanoic acid (R04014, EC 3.1.2.14, 3.1.2.21); catalysed by thioesterase (redJ, K21791).
8) Dodecanoic acid => 4-Keto-2-undecylpyrroline. Dodecanoic acid + Malonyl-CoA + Glycine <=> 4-Keto-2-undecylpyrroline + 2 H2O + 2 CO2 + CoA (R11664); catalysed by polyketide synthase (redL, K21792).
9) 4-Keto-2-undecylpyrroline => 2-Undecylpyrrole. 4-Keto-2-undecylpyrroline + NADPH + H+ <=> 2-Undecylpyrrole + NADP+ + H2O (R11663); catalysed by oxidoreductase (redK, K21793). Alternatively: 4-Keto-2-undecylpyrroline + NADH + H+ <=> 2-Undecylpyrrole + NAD+ + H2O (R11666); catalysed by oxidoreductase (redK, K21793).
10) 4-Methoxy-2,2'-bipyrrole-5-carbaldehyde + 2-Undecylpyrrole => Undecylprodigiosin. 4-Methoxy-2,2'-bipyrrole-5-carbaldehyde + 2-Undecylpyrrole + ATP <=> Undecylprodigiosin + ADP + Orthophosphate (R11673); catalysed by prodigiosin/undecylprodigiosin synthetase (pigC, redH, K21787).

## Required orthologs, block by block
1) complex of L-proline---[L-prolyl-carrier protein] ligase (pigI, redM, K21780) + peptidyl carrier protein (pigG, redO, K21781)
2) L-prolyl-PCP dehydrogenase (pigA, redW, K21782)
3) beta-ketoacyl ACP synthase (pigJ, redX, K21783)
4) 4-hydroxy-2,2'-bipyrrole-5-methanol synthase (pigH, redN, K21784)
5) 4-hydroxy-2,2'-bipyrrole-5-methanol dehydrogenase (pigM, redV, K21785)
6) 4-hydroxy-2,2'-bipyrrole-5-carbaldehyde O-methyltransferase (redI, K27675)
7) thioesterase (redJ, K21791)
8) polyketide synthase (redL, K21792)
9) oxidoreductase (redK, K21793)
10) prodigiosin/undecylprodigiosin synthetase (pigC, redH, K21787)

## Logical definition
K21780+K21781 K21782 K21783 K21784 K21785 K27675 K21791 K21792 K21793 K21787

Name of this module: Undecylprodigiosin biosynthesis, L-proline => undecylprodigiosin
KEGG module M00838
Class: Pathway modules > Biosynthesis of other secondary metabolites > Biosynthesis of other bacterial compounds

## Pathways
* Prodigiosin biosynthesis (map00333)
* Metabolic pathways (map01100)
* Biosynthesis of secondary metabolites (map01110)

## References
* Williamson NR et al. Biosynthesis of the red antibiotic, prodigiosin, in Serratia: identification of a novel 2-methyl-3-n-amyl-pyrrole (MAP) assembly pathway, definition of the terminal condensing enzyme, and implications for undecylprodigiosin biosynthesis in Streptomyces. Mol Microbiol 56:971-89 (2005) doi:10.1111/j.1365-2958.2005.04602.x
